Organism: Homo sapiens
Source: UniProt tissue, tissue

Members (10):
- ARVCF, BUD23, CRTC3, DHRS2, GIMAP5, MMP13, PALS1, PTP4A1, RASGRP2, SLC7A6

Category: T lymphocytes